DEAFNESS, AMINOGLYCOSIDE-INDUCED
Organism: Homo sapiens
Source: DisGeNet, disease

Members (3):
1. MT-ND4, PTGS1, TRMU